Isoleucine Biosynthesis (SMP0002375, PW002476)

Organism: Saccharomyces cerevisiae
Category: Metabolite Pathway / Metabolic

Summary
Isoleucine biosynthesis begins with L-threonine from the threonine biosynthesis pathway. L-threonine interacts with a threonine dehydratase biosynthetic releasing water, a hydrogen ion and (2Z)-2-aminobut-2-enoate. This compound is isomerized into a 2-iminobutanoate which interacts with water and a hydrogen ion spontaneously, resulting in the release of ammonium and 2-ketobutyric acid. This compound reacts with pyruvic acid and hydrogen ion through an acetohydroxybutanoate synthase / acetolactate synthase 2 resulting in carbon dioxide and (S)-2-Aceto-2-hydroxybutanoic acid. The latter compound is reduced by an NADPH driven acetohydroxy acid isomeroreductase releasing NADP and acetohydroxy acid isomeroreductase. The latter compound is dehydrated by a dihydroxy acid dehydratase resulting in 3-methyl-2-oxovaleric acid.This compound reacts in a reversible reaction with L-glutamic acid through a Branched-chain-amino-acid aminotransferase resulting in oxoglutaric acid and L-isoleucine.

Reactions and transport
1. L-Threonine => Water + (2Z)-2-aminobut-2-enoate + Hydrogen Ion; catalysed by threonine deaminase (SRY1); EC 4.3.1.19
2. (2Z)-2-aminobut-2-enoate => 2-iminobutanoate; spontaneous
3. 2-iminobutanoate + Water + Hydrogen Ion => Ammonium + 2-Ketobutyric acid; spontaneous
4. Hydrogen Ion + Pyruvic acid + 2-Ketobutyric acid => (S)-2-Aceto-2-hydroxybutanoic acid + Carbon dioxide; catalysed by acetolactate synthase / acetohydroxybutanoate synthase 3 (PDC6), acetohydroxybutanoate synthase / acetolactate synthase 2, acetohydroxybutanoate synthase / acetolactate synthase; EC 2.2.1.6
5. (S)-2-Aceto-2-hydroxybutanoic acid + Hydrogen Ion + NADPH => (R) 2,3-Dihydroxy-3-methylvalerate + NADP; catalysed by acetohydroxy acid isomeroreductase (PAN5)
6. (R) 2,3-Dihydroxy-3-methylvalerate => Water + 3-Methyl-2-oxovaleric acid; catalysed by dihydroxy acid dehydratase, mitochondrial (ILV3)
7. 3-Methyl-2-oxovaleric acid <=> 2-Keto-3-methyl-valerate; spontaneous
8. L-Glutamic acid + 3-Methyl-2-oxovaleric acid => Oxoglutaric acid + L-Isoleucine; catalysed by branched-chain amino-acid aminotransferase

Linked pathways
Threonine Biosynthesis (SMP0121161) via L-Threonine

Proteins
2-dehydropantoate 2-reductase (PAN5, P38787); Dihydroxy-acid dehydratase, mitochondrial (ILV3, P39522); Threo-3-hydroxyaspartate ammonia-lyase (SRY1, P36007); Pyruvate decarboxylase isozyme 3 (PDC6, P26263)

Metabolites
(2Z)-2-aminobut-2-enoate; (R) 2,3-Dihydroxy-3-methylvalerate; (S)-2-Aceto-2-hydroxybutanoic acid; 2-Keto-3-methyl-valerate; 2-Ketobutyric acid; 2-iminobutanoate; 3-Methyl-2-oxovaleric acid; Ammonium; Carbon dioxide; Hydrogen Ion; L-Glutamic acid; L-Isoleucine; L-Threonine; NADP; NADPH; Oxoglutaric acid; Pyruvic acid; Water

References
PMID 6330094, PMID 23642236, PMID 9279396, PMID 7941750, PMID 8196765, PMID 24374639, PMID 9169868, PMID 14562095, PMID 1744053, PMID 9169869